Pathway: LPS lipid A biosynthesis
Organism: Salmonella typhi

Class: Bacterial outer membrane biogenesis

Member: Bifunctional protein GlmU, gene glmU (STY3916), UniProt Q8Z2Q3, EC 2.7.7.23, 2.3.1.157
  alpha-D-glucosamine 1-phosphate + acetyl-CoA = N-acetyl-alpha-D-glucosamine 1-phosphate + CoA + H(+) [RHEA:13725]
  N-acetyl-alpha-D-glucosamine 1-phosphate + UTP + H(+) = UDP-N-acetyl-alpha-D-glucosamine + diphosphate [RHEA:13509]
  Cofactors: Mg(2+)
  Location: Cytoplasm
  Function: Catalyzes the last two sequential reactions in the de novo biosynthetic pathway for UDP-N-acetylglucosamine (UDP-GlcNAc). The C-terminal domain catalyzes the transfer of acetyl group from acetyl coenzyme A to glucosamine-1-phosphate (GlcN-1-P) to produce N-acetylglucosamine-1-phosphate (GlcNAc-1-P), which is converted into UDP-GlcNAc by the transfer of uridine 5-monophosphate (from uridine 5-triphosphate), a reaction catalyzed by the N-terminal domain.
  Evidence for the pathway: by sequence model
